zipt-7.1, Protein HKE-4.1 (Caenorhabditis elegans)
==================================================

Lipid-related gene in the LIPID MAPS Proteome Database (LMP007997). Gene ID 178509. UniProt Q9XUC4.

Synonyms: CELE_T28F3.3
Reactome pathways: Metal ion SLC transporters; Transport of glucose and other sugars, bile salts and organic acids, metal ions and amine compounds; Zinc influx into cells by the SLC39 gene family; Zinc transporters
GO function: metal ion transmembrane transporter activity (IEA)
GO component: integral component of membrane (IEA)
Domains: Zinc/iron permease